Pathway figure: Proposed Biosynthetic Pathway for Sulfolipid and Galactolipids in Chloroplasts.Biosynthetic schemes for three glycoglycerolipids under normal growth conditions are illustrated along with the pathway involving UGP3
Paper: A Chloroplastic UDP-Glucose Pyrophosphorylase from Arabidopsis Is the Committed Enzyme for the First Step of Sulfolipid Biosynthesis. Yozo Okazaki, et al. Plant Cell. 2009 Mar;21(3):892-909. PMC2671695, F9
